cellobiose phosphorylase
EC 2.4.1.20
Class: Transferases > Glycosyltransferases > Hexosyltransferases
Systematic name: cellobiose:phosphate alpha-D-glucosyltransferase

[Reaction]
cellobiose + phosphate = alpha-D-glucose 1-phosphate + D-glucose

[Reactions in KEGG]
Cellobiose + Orthophosphate <=> D-Glucose 1-phosphate + D-Glucose (R06056)
Cellobiose + Orthophosphate <=> D-Glucose 1-phosphate + D-Glucose (R00952)

[Substrates]
cellobiose; phosphate

[Products]
alpha-D-glucose 1-phosphate; D-glucose

[Pathways]
Starch and sucrose metabolism (map00500)
Metabolic pathways (map01100)

[Orthologs]
cellobiose phosphorylase (K00702)

[History]
EC 2.4.1.20 created 1965

[References]
Alexander JK. Purification and specificity of cellobiose phosphorylase from Clostridium thermocellum. J Biol Chem 243:2899-904 (1968) PMID:5653182
AYERS WA. Phosphorolysis and synthesis of cellobiose by cell extracts from Ruminococcus flavefaciens. J Biol Chem 234:2819-22 (1959) PMID:13795349
